# NrdR regulon

Organism: Chlamydia muridarum Nigg
Source: RegPrecise 3
Regulator type: Transcription factor
Regulation mode: repressor
Size: 2 genes in 1 operons
Method: comparative genomics reconstruction; positions are relative to the first gene's start codon

Regulated operons:
Operon nrdA-nrdB
  Sites: CTTCTATATATGGTAT at -201 (score 5.4); TCACAATATCTTGGGT at -169 (score 5.2)
  nrdA (TC0214): Ribonucleotide reductase of class Ia (aerobic), alpha subunit (EC 1.17.4.1)
  nrdB (TC0215): Ribonucleotide reductase of class Ia (aerobic), beta subunit (EC 1.17.4.1)

Biological process: Deoxyribonucleotide biosynthesis
Effector: Deoxyribonucleotides
Regulator family: NrdR
Regulator locus tag: TC0686
Regulog: NrdR - Chlamydiales
